MNXR148289: Dopachrome tautomerase

Reaction: 5,6-dihydroxyindole-2-carboxylate = L-dopachrome
Mass and charge balanced.
Compounds:
- 5,6-dihydroxyindole-2-carboxylate (MNXM726107; chebi:16875), C9H6NO4, charge -1, SMILES O=C([O-])C1=CC2=CC(O)=C(O)C=C2N1
- L-dopachrome (MNXM726109; chebi:57509), C9H6NO4, charge -1, SMILES O=C1C=C2C[C@@H](C(=O)[O-])NC2=CC1=O
EC numbers: 5.3.3.12 (L-dopachrome isomerase)

The same reaction in each source database:
- BiGG DCT (Dopachrome tautomerase): 5,6-Dihydroxyindole-2-carboxylate = L-Dopachrome
- KEGG R03673 (L-dopachrome delta7-delta2-isomerase): L-Dopachrome <=> 5,6-Dihydroxyindole-2-carboxylate
- MetaCyc DOPACHROME-DELTA-ISOMERASE-RXN: L-dopachrome => 5,6-dihydroxyindole-2-carboxylate
- Rhea 13041: L-dopachrome = 5,6-dihydroxyindole-2-carboxylate
- ModelSEED rxn02610 (L-Dopachrome delta7-delta2-isomerase; DCF; DCT; L-dopachrome isomerase; L-dopachrome keto-enol isomerase; L-dopachrome-methyl ester tautomerase; R03673; TRP-1; TRP-2; TRP2; dopachrome conversion factor; dopachrome delta-isomerase; dopachrome delta7,delta2-isomerase; dopachrome isomerase; dopachrome keto-enol isomerase; dopachrome oxidoreductase; dopachrome tautomerase; dopachrome-rearranging enzyme; tyrosinase-related protein 2; tyrosinase-related protein-2): L-Dopachrome = DHICA
- VMH DCT: L-dopachromate => 5,6-dihydroxyindole-2-carboxylate
